DVL3: innate immunity interactions
Curated in InnateDB. Organism: Homo sapiens.

DVL3 interacts with PRPF3 (physical association). pull down, T cell, embryonic kidney cell line, PMID 16189514; affinity chromatography technology, PMID 16189514